EC 3.2.1.52: beta-N-acetylhexosaminidase (BRENDA) (part 17 of 23)
Reaction: hydrolysis of terminal non-reducing N-acetyl-D-hexosamine residues in N-acetyl-beta-D-hexosaminides

Variants (continued):
- W237A (no activity with 4-methylumbelliferyl N-acetyl-beta-D-glucosamine and 4-nitrophenyl N-acetyl-beta-D-glucosamine. Biofilm-detachment activity is 167fold less efficient than the wild-type); Aggregatibacter actinomycetemcomitans [Manuel 2007]
- W330Y (no activity with 4-methylumbelliferyl N-acetyl-beta-D-glucosamine and 4-nitrophenyl N-acetyl-beta-D-glucosamine. Biofilm-detachment activity is 19.2fold less efficient than the wild-type); Aggregatibacter actinomycetemcomitans [Manuel 2007]
- W443A (mutant of catalytic domain GH20-1, comparable Km but much lower kcat values than wild-type, enzymatic activities kcat/Km of about 1% towards 4-nitrophenyl-N-acetylglucosamine and one-fourth towards N-acetylglucosaminyl-beta-1,2-Man); Streptococcus pneumoniae [Jiang 2011]
- W443A/W876A (significant decrease in activity); Streptococcus pneumoniae [Jiang 2011]
- W443A/W876A/Y482A/Y914A (no detectable activity); Streptococcus pneumoniae [Jiang 2011]
- W443A/Y482A (mutant of catalytic domain GH20-1, no detectable activity); Streptococcus pneumoniae [Jiang 2011]
- W443F (mutant of catalytic domain GH20-1, one-sixth of wild-type activity towards 4-nitrophenyl-N-acetylglucosamine); Streptococcus pneumoniae [Jiang 2011]
- W448A (mutation results in a more than 1000fold loss in enzyme activity, due mainly to the effect on kcat); Ostrinia furnacalis [Liu 2011]
- W448F (about 50% decrease in activity); Ostrinia furnacalis [Liu 2011]
- W490A (mutation leads to a 2277fold decrease in sensitivity toward TMG-chitotriomycin as well as an 18fold decrease in binding affinity for the substrate (GlcNAc)2); Ostrinia furnacalis [Liu 2011]
- W876A (mutant of catalytic domain GH20-2, one-third of wild-type activity towards 4-nitrophenyl-N-acetylglucosamine); Streptococcus pneumoniae [Jiang 2011]
- W876A/Y914A (mutant of catalytic domain GH20-2, no detectable activity); Streptococcus pneumoniae [Jiang 2011]
- W876F (mutant of catalytic domain GH20-2, one-eighth of wild-type activity towards 4-nitrophenyl-N-acetylglucosamine); Streptococcus pneumoniae [Jiang 2011]
- Y187A (Kcat/KM for 4-nitrophenyl N-acetyl-beta-D-glucosamine is 40fold lower than wild-type value. Kcat/KM for 4-methylumbelliferyl N-acetyl-beta-D-glucosamine is 4.9fold lower than wild-type value. Biofilm-detachment activity is 8.3fold less efficient than the wild-type); Aggregatibacter actinomycetemcomitans [Manuel 2007]
- Y278A (Kcat/KM for 4-nitrophenyl N-acetyl-beta-D-glucosamine is 923fold lower than wild-type value. Kcat/KM for 4-methylumbelliferyl N-acetyl-beta-D-glucosamine is 45fold lower than wild-type value. Biofilm-detachment activity is 11fold less efficient than the wild-type); Aggregatibacter actinomycetemcomitans [Manuel 2007]
- Y482A (mutant of catalytic domain GH20-1, 2fold increase in Km and one-third of kcat value, leading to a much lower activity towards 4-nitrophenyl-N-acetylglucosamine than wild-type. Mutation completely abolishes the enzymatic activity towards N-acetylglucosamine-beta-1,2-Man); Streptococcus pneumoniae [Jiang 2011]
- Y482A (mutant of catalytic domain GH20-1, one-sixth of wild-type activity towards 4-nitrophenyl-N-acetylglucosamine, no activity with N-acetylglucosaminyl-beta-1,2-Man); Streptococcus pneumoniae [Jiang 2011]
- Y482A/Y914A (complete loss of activity); Streptococcus pneumoniae [Jiang 2011]
- Y482F (mutant of catalytic domain GH20-1, one-third of wild-type activity towards 4-nitrophenyl-N-acetylglucosamine); Streptococcus pneumoniae [Jiang 2011]
- Y914A (mutant of catalytic domain GH20-2, increase in kcat value); Streptococcus pneumoniae [Jiang 2011]
- Y914F (mutant of catalytic domain GH20-2, activity comparable to wild-type); Streptococcus pneumoniae [Jiang 2011]

Subunits:
- GH84C domain structure with the family 84 catalytic module, GH84C, a family 32 carbohydrate binding module,CBM, a cohesin module, Coh, and at the C-terminus of the enzyme a fibronectin type III module, FN3. Three-dimensional structure, domain orientations, analysis and modelling, overview; Clostridium perfringens [Ficko-Blean 2009]
- SDS-PAGE yields a protein band of about 20000 Da, SDS-PAGE in presence of beta-mercaptoethanol yields protein bands of 64000 Da, 66000 Da and 72000 Da; Trichomonas vaginalis [Sanon 2001]
- major band: 68900, minor band: 65900, SDS-PAGE; Turbatrix aceti [Bedi 1984]
- x * 10077, SDS-PAGE and mass spectrometry; Sotalia fluviatilis [Gomes Junior 2010]
- x * 25000, SDS-PAGE; Palythoa caribaeorum [Souza 2008]
- x * 36000, SDS-PAGE; Trichoderma harzianum, Aeromonas sp. [Lisboa De Marco 2004, Lien 2007]
- x * 52000, SDS-PAGE; Oryza sativa [Jin 2002]
- x * 53000, SDS-PAGE; uncultured Actinomycetales bacterium [Jamek 2018]
- x * 55664, calculated from amino acid sequence; Streptomyces alfalfae [Lv 2019]
- x * 56872, catalytic domain, calculated from amino acid sequence; Aspergillus versicolor [Bojarova 2019]
- x * 57800 + x * 29000, MALDI-TOF mass spectrometry; Stackebrandtia nassauensis [Wang 2019]
- x * 58000, calculated from amino acid sequence; Stackebrandtia nassauensis [Wang 2019]
- x * 60000, SDS-PAGE; uncultured Bacteroidetes bacterium, Streptomyces alfalfae [Jamek 2018, Lv 2019]
- x * 61000, calculated from sequence; Arabidopsis thaliana [Strasser 2007]
- x * 61000, isoform Am2301, SDS-PAGE; Akkermansia muciniphila [Wang 2018]
- x * 61500, isozyme BmGlcNAcase 2; Bombyx mori [Kokuho 2010]
- x * 61800, calculated from sequence; Arabidopsis thaliana [Strasser 2007]
- x * 63000, plus x * 8000, glycosylated enzyme catalytic subunit and noncovalently associated propeptide, SDS-PAGE; Aspergillus oryzae [Vanek 2011]
- x * 64000, SDS-PAGE; Arabidopsis thaliana [Strasser 2007]
- x * 65000, SDS-PAGE; Arabidopsis thaliana [Strasser 2007]
- x * 65600, calculated from sequence; Arabidopsis thaliana [Strasser 2007]
- x * 66953, mature peptide, calculated from amino acid sequence; Palaemon carinicauda [Sun 2018]
- x * 67000, SDS-PAGE; Palaemon carinicauda [Sun 2018]
- x * 68000, SDS-PAGE; Arabidopsis thaliana [Strasser 2007]
- x * 68000, SDS-PAGE, recombinant protein; Medicago truncatula [Wang 2023]
- x * 68500, about, SDS-PAGE and amino acid sequence calculation; Coccidioides posadasii [Lunetta 2010]
- x * 69000, SDS-PAGE; Aeromonas hydrophila [Lan 2008]
- x * 70-100000, SDS-PAGE; Stackebrandtia nassauensis [Wang 2019]
- x * 70000, SDS-PAGE; Bacillus subtilis [Jiang 2019]
- x * 78000, isoform Am2446, SDS-PAGE; Akkermansia muciniphila [Wang 2018]
- x * 90000, SDS-PAGE; Bacillus sp. CH11 [Kurakake 2018]
- x * 95000, SDS-PAGE; Serratia marcescens [Kurakake 2003]
- dimer (1 * 53000 + 1 * 13400, SDS-PAGE); Bos taurus [Khar 1977]
- dimer (1 * 54000 + 1 * 26000, placental enzyme, SDS-PAGE); Homo sapiens [Kress 1982]
- dimer (1 * 68000 + 1 * 53000, SDS-PAGE, microsomal enzyme); Gallus gallus [Ogawa 1983]
- dimer (2 * 54000, recombinant enzyme, SDS-PAGE); Thermotoga neapolitana, Thermotoga maritima MSB8 [Choi 2009]
- dimer (2 * 60000, EXC1Y, SDS-PAGE); Trichoderma harzianum [Ramot 2004]
- dimer (2 * 60000, EXC2Y, SDS-PAGE); Trichoderma harzianum [Ramot 2004]
- dimer (2 * 60000, SDS-PAGE); Rhipicephalus microplus [Del Pino 1999]
- dimer (2 * 61000, SDS-PAGE); Bombyx mori [Kimura 1976]
- dimer (2 * 64000, SDS-PAGE); Penaeus japonicus [Koga 1996]
- dimer (2 * 65000, SDS-PAGE); Trametes cinnabarina [Ohtakara 1981]
- dimer (2 * 66000, SDS-PAGE); Styela plicata [Shigeta 1982]
- dimer (2 * 68000, SDS-PAGE); Penicillium oxalicum, Stachybotrys elegans [Yamamoto 1985, Taylor 2002]
- dimer (2 * 69000); Trichoderma harzianum [Koga 1991]
- dimer (2 * 70000, low molecular weight form EII); Mucor fragilis [Yamamoto 1986]
- dimer (A and B form: 1 * 55000 + 1 * 25000, SDS-PAGE); Bos taurus [Kitchen 1985]
- dimer (Ex 1, homodimer: 2 * 67500); Bombyx mori [Koga 1987, Koga 1986, Kimura 1976]
- dimer (Ex 2: 1 * 67500 + 1 * 57500, SDS-PAGE); Bombyx mori [Koga 1987]
- dimer (Hex A: alpha beta, Hex B: beta beta); Homo sapiens, Rhipicephalus microplus [Perez 1999a, Del Pino 1999, Prence 1996, Perez 1999b, Church 1992, Prence 1993, Mahuran 1990]
- dimer (Hex S: alpha alpha); Homo sapiens [Perez 1999a]
- dimer (alimentary canal enzyme: 1 * 67500 + 1 * 57500, SDS-PAGE); Bombyx mori [Koga 1987, Koga 1986]
- dimer (beta-NAHA-II, 1 * 62000 + 1 * 64000); Pisum sativum [Harley 1987]
- dimer (data from crystal structure); Ostrinia furnacalis [Liu 2011]
- dimer (dimerization appears to be a reversible process that is strictly pH dependent. Oligosaccharide moieties may also participate in the dimerization process. Dimerization and N-glycosylation are the strategies of the enzyme for catalytic subunit stabilization); Aspergillus oryzae [Ettrich 2007]
- dimer (hexosaminidase A, major components: 1 * 56000 + 1 * 29000, minor components: 26000 - 22000, SDS-PAGE); Homo sapiens [Dewji 1986]
- dimer (hexosaminidase I2, major components: 1* 56000 + 1 + 29000, minor components: 65000 - 57000, SDS-PAGE); Homo sapiens [Dewji 1986]
- dimer (major Hex I2 form: alpha, beta, 1 * 66000 + 1 * 66000, beta chain 2 residues short of being identical to alpha chain, SDS-PAGE); Homo sapiens [Mahuran 1990]
- heterodimer; Homo sapiens [Lemieux 2006, Tropak 2015]
- heterodimer (1 * 78000 + 1 * 64000, SDS-PAGE); Aspergillus versicolor [Bojarova 2019]
- hexamer (6 * 30500, SDS-PAGE, form III); Trigonella foenum-graecum [Bouquelet 1978]
- homodimer (2 * 61000, N-deglycosylated Sfhex, 2 * 67000, SDS-PAGE); Spodoptera frugiperda [Tomiya 2006]
- homodimer (2 * 67000, MS and SDS-PAGE, 2 * 65500, sequence analysis); Ostrinia furnacalis [Yang 2008]
- monomer (1 * 36000, SDS-PAGE); Escherichia coli [Yem 1976]
- monomer (1 * 45000, SDS-PAGE); Rhinella arenarum [Martinez 2000]
- monomer (1 * 62500-69000, SDS-PAGE); Lupinus luteus [Pocsi 1990a]
- monomer (1 * 69000, SDS-PAGE); Gallus gallus [Moon 2002]
- monomer (1 * 70000, SDS-PAGE); Zea mays [Oikawa 2003]
- monomer (1 * 73000, exochitinase, SDS-PAGE); Aspergillus sp. [Rattanakit 2007]
- monomer (1 * 74000); Geobacillus stearothermophilus [Sakai 1994]
- monomer (1 * 85000, isoenzyme II, SDS-PAGE); Capsicum annuum [Jagadeesh 2002]
- oligomer (x * 80000, SDS-PAGE); Capsicum annuum [Ghosh 2011]
- pentamer (5 * 30000, SDS-PAGE, form IV); Trigonella foenum-graecum [Bouquelet 1978]
- tetramer (1 * 68000 + 1 * 59600 + 1 * 55600 + 1 * 29500, SDS-PAGE, mucolipidosis enzyme); Homo sapiens [Kress 1982]
- tetramer (2 * 27000 + 2 * 34000, SDS-PAGE); Octopus vulgaris [Ceccarini 1983]
- tetramer (2 * 65000, catalytic unit, plus 2 * 15000, propeptide, SDS-PAGE); Penicillium oxalicum [Ryslava 2011]
- trimer (1 * 58000 + 1 * 55000 + 1 * 29000, SDS-PAGE, normal enzyme); Homo sapiens [Kress 1982]
- trimer (1 * 64000 + 1 * 57000 + 1 * 51000, SDS-PAGE); Brassica oleracea [Chang 1998]
- trimer (3 * 24000, SDS-PAGE, form II); Trigonella foenum-graecum [Bouquelet 1978]
- trimer (3 * 28000, SDS-PAGE, form I); Trigonella foenum-graecum [Bouquelet 1978]
- trimer (3 * 93400, SDS-PAGE); Saccharolobus solfataricus [Ferrara 2014]
- trimer (3 * 93418, calculated from sequence); Saccharolobus solfataricus [Ferrara 2014]
- x * 70000, SDS-PAGE; Nilaparvata lugens [Zhang 2017]

Molecular weight:
- the molecular weight of isoenzyme I is higher than 94000 Da; Solanum lycopersicum [Jagadeesh 2006]
- 100000 Da (gel filtration); Acremonium persicinum, Canavalia ensiformis [Eriquez 1979, Li 1970]
- 100000 Da (hexosaminidase A); Homo sapiens [Dewji 1986]
- 100000-110000 Da (hexosaminidase I2, gradient gel electrophoresis); Homo sapiens [Dewji 1986]
- 10077 Da (x * 10077, SDS-PAGE and mass spectrometry); Sotalia fluviatilis [Gomes Junior 2010]
- 103000 Da (SDS-PAGE); Bos taurus [Gao 2001]
- 105000 Da (sedimentation equilibrium using untreated enzyme, carboxymethylated enzyme in 6 M guanidine-HCl, meniscus depletion experiments with fresh enzyme prepatation at pH 11.5); Homo sapiens [Verpoorte 1974]
- 107000 Da (gel filtration); Homo sapiens [Verpoorte 1974]
- 108000 Da (native PAGE); Cupiennius salei [Mommsen 1980]
- 110000 Da (gel filtration); Penaeus japonicus [Koga 1996]
- 110000 Da (gel filtration of Sfhex); Spodoptera frugiperda [Tomiya 2006]
- 112000 Da; Homo sapiens [Church 1992]
- 112000 Da (native PAGE); Turbatrix aceti [Bedi 1984]
- 118000 Da (A form, gel filtration); Bos taurus [Kitchen 1985]
- 118000-147000 Da (gel filtration Sephadex G-200); Helicella ericetorum [Calvo 1978]
- 119000 Da (gel filtration); Bombyx mori [Koga 1986]
- 120000 Da (enzyme after dialysis and freeze-drying, 6 M guanidine-HCl, pH 7.2); Homo sapiens [Verpoorte 1974]
- 120000 Da (gel filtration); Trametes cinnabarina, Bipolaris sorokiniana, Octopus vulgaris, Stachybotrys elegans [Ohtakara 1988, Ohtakara 1981, Geimba 1998, Ceccarini 1983, Taylor 2002]
- 120000-145000 Da (gel filtration Sephadex G-100); Helicella ericetorum [Calvo 1978]
- 123000 Da (EXC1Y, gel filtration); Trichoderma harzianum [Ramot 2004]
- 124000 Da (gel filtration); Turbatrix aceti [Bedi 1984]
- 125000 Da (Ex 2 and alimentary canal enzyme, gel filtration); Bombyx mori [Koga 1987]
- 125000 Da (SDS-PAGE); Bombyx mori [Koga 1986]
- 125000 Da (gel filtration); Tremella fuciformis, Bombyx mori [Sone 1978, Kimura 1976]
- 125000 Da (low molecular weight form EII, gel filtration); Mucor fragilis [Yamamoto 1986]
- 127000 Da (gel filtration); Rhipicephalus microplus [Del Pino 1999]
- 128000 Da (gel filtration); Ostrinia furnacalis [Yang 2008]
- 130000 Da (Hex I2, gel filtration); Homo sapiens [Mahuran 1990]
- 130000 Da (neutral N-acetylglucosaminidase, SDS-PAGE); Rattus norvegicus [Izumi 1983]
- 132000 Da (gel filtration); Styela plicata [Shigeta 1982]
- 133000 Da (gel filtration); Glycine max [Gers-Barlag 1988]
- 13400 Da (1 * 53000 + 1 * 13400, SDS-PAGE); Bos taurus [Khar 1977]
- 135000 Da (Ex 1, gel filtration); Bombyx mori [Koga 1987]
- 136000 Da (EXC2Y, gel filtration); Trichoderma harzianum [Ramot 2004]
- 136000 Da (sedimentation equilibrium, gel filtration); Patella vulgata [Phizackerley 1974]
- 140000 Da (gel filtration); Homo sapiens [Stirling 1972]
- 140000 Da (sedimentation equilibrium); Bos taurus [Verpoorte 1972]
- 141000 Da (gel filtration); Sclerotinia fructigena [Reyes 1973]
- 141000 Da (sedimentation equilibrium); Penicillium oxalicum [Yamamoto 1985]
- 143000 Da (gel filtration); Penicillium oxalicum [Yamamoto 1985]
- 149000 Da (gel filtration and amino acid composition); Aspergillus niger [Jones 1980]
- 15000 Da (2 * 65000, catalytic unit, plus 2 * 15000, propeptide, SDS-PAGE); Penicillium oxalicum [Ryslava 2011]
- 150000 Da (form IV, gel filtration); Trigonella foenum-graecum [Bouquelet 1978]
- 150000 Da (gel filtration); Citrullus lanatus, Tritrichomonas suis, Trichoderma harzianum, Brassica oleracea [Nakagawa 1988, Edwards 1975, Koga 1991, Chang 1998]
- 152000 Da (brain enzyme type S, gel filtration); Homo sapiens [Potier 1979]
- 15300 Da (gel filtration, Sephadex G-75); Lupinus luteus [Pocsi 1990a]
- 154000 Da (liver enzyme type S, gel filtration); Homo sapiens [Potier 1979]
- 160000 Da (gel filtration); Sus scrofa, Penicillium oxalicum [Garcia-Alonso 1990, Ryslava 2011]
- 170000 Da (MALDI TOF mass spectrometry); Aspergillus versicolor [Bojarova 2019]
- 170000 Da (at pH 7.0, gel filtration); Halocynthia roretzi [Uda 1983]
- 170000 Da (beta-hexosaminidase II + III); Mugil cephalus [DeGaspari 1988]
- 180000 Da (form III, gel filtration); Trigonella foenum-graecum [Bouquelet 1978]
- 190000 Da (gel filtration); Bos taurus [Khar 1977]
- 204000 Da (non-denaturing PAGE); Trichomonas vaginalis [Sanon 2001]
- 210000 Da (gel filtration, all 4 isozymes); Pisum sativum [Harley 1987]
- 210000 Da (neutral N-acetylgalactosaminidase, gel filtration); Rattus norvegicus [Izumi 1983]
- 219000 Da (gel filtration); Capsicum annuum [Ghosh 2011]
- 220000 Da (B form, sedimentation equilibrium analysis); Bos taurus [Kitchen 1985]
- 223000 Da (gel filtration, Hex B); Rattus norvegicus [Hall 1992]
- 234000 Da (B form, gel filtration); Bos taurus [Kitchen 1985]
- 24000 Da (form II, SDS-PAGE); Trigonella foenum-graecum [Bouquelet 1978]
- 25000 Da (A and B form: 1 * 55000 + 1 * 25000, SDS-PAGE); Bos taurus [Kitchen 1985]
- 25000 Da (x * 25000, SDS-PAGE); Palythoa caribaeorum [Souza 2008]
- 250000 Da (gel filtration, Hex A); Rattus norvegicus [Hall 1992]
- 26000 Da (1 * 54000 + 1 * 26000, placental enzyme, SDS-PAGE); Homo sapiens [Kress 1982]

References:
[Nakagawa 1988] Nakagawa, H.; Enomoto, N.; Asakawa, M.; Uda, Y. Purification and characterization of alpha-mannosidase and beta-N-acetylhexosaminidase from watermelon fruit (1988), Agric. Biol. Chem., 52, 2223-2230.
[Sone 1978] Sone, Y.; Misaki, A. Purification and characterization of beta-D-mannosidase and beta-N-acetyl-D-hexosaminidase of Tremella fuciformis (1978), J. Biochem., 83, 1135-1144.
[Izumi 1983] Izumi, T.; Suzuki, K. Neutral beta-N-acetylhexosaminidases of rat brain. Purification and enzymatic and immunological characterization (1983), J. Biol. Chem., 258, 6991-6999.
[Ohtakara 1988] Ohtakara, A. Chitinase and beta-N-acetylhexosaminidase from Pycnoporus cinnabarinus (1988), Methods Enzymol., 161, 462-470.
[Mommsen 1980] Mommsen, T.P. Chitinase and beta-N-acetylglucosaminidase from the digestive fluid of the spider, Cupiennius salei (1980), Biochim. Biophys. Acta, 612, 361-372.
[Gers-Barlag 1988] Gers-Barlag, H.; Bartz, I.; Ruediger, H. beta-N-Acetylhexosaminidase from soybean (1988), Phytochemistry, 27, 3739-3741.
[DeGaspari 1988] DeGaspari, R.; Li, S.C.; Li, Y.T. A GM2-specific beta-hexosaminidase from the roe of striped mullet (Mugil cephalus) (1988), J. Biol. Chem., 263, 1325-1328.
[Harley 1987] Harley, S.M.; Beevers, L. Isozymes of beta-N-acetylhexosaminidase from pea seeds (Pisum sativum L.) (1987), Plant Physiol., 85, 1118-1122.
[Yamamoto 1986] Yamamoto, K.; Tsuji, Y.; Matsushita, S.; Kumagai, H.; Tochikura, T. Purification and properties of beta-N-acetylhexosaminidase from Mucor fragilis grown in bovine blood (1986), Appl. Environ. Microbiol., 51, 1019-1023.
[Dewji 1986] Dewji, N.N.; De-Keyser, D.R.; Stirling, J.L. Purification and characterization of beta-N-acetylhexosaminidase I2 from human liver (1986), Biochem. J., 234, 157-162.
[Yamamoto 1985] Yamamoto, K.; Lee, K.M.; Kumagai, H.; Tochikura, T. Purification and characterization of beta-N-acetylhexosaminidase from Penicillium oxalicum (1985), Agric. Biol. Chem., 49, 611-619.
[Ogawa 1983] Ogawa, Y.; Nakamura, R.; Sato, Y. Purification of beta-N-acetylhexosaminidase from egg white abd the microsomal and lysosomal fractions of hen oviduct (1983), Agric. Biol. Chem., 47, 2085-2089.
[Uda 1983] Uda, Y.; Itoh, T. Purification and characterization of beta-N-acetylhexosaminidase from the ascidian, Halocynthia roretzi (1983), J. Biochem., 93, 847-855.
[Kress 1982] Kress, B.C.; Hirani, S.; Freeze, H.H.; Little, L.; Miller, A.L. Mucolipidosis III beta-N-acetyl-D-hexosaminidase A. Purification and properties (1982), Biochem. J., 207, 421-428.
[Shigeta 1982] Shigeta, S.; Matsuda, A.; Oka, S. Purification and characterization of a beta-N-acetylhexosaminidase of sea-squirt (1982), J. Biochem., 92, 163-172.
[Ohtakara 1981] Ohtakara, A.; Yoshida, M.; Murakami, M.; Izumi, T. Purification and characterization of beta-N-acetylhexosaminidase from Pycnoporus cinnabarinus (1981), Agric. Biol. Chem., 45, 239-247.
[Potier 1979] Potier, M.; Teitelbaum, J.; Melancon, S.B.; Dallaire, L. Purification and some properties of liver and brain beta-N-acetyl-hexosaminidase S (1979), Biochim. Biophys. Acta, 566, 80-87.
[Eriquez 1979] Eriquez, L.A.; Pisano, M.A. Purification and characterization of an extracellular beta-N-acetylhexosaminidase from Paecilomyces persicinus (1979), J. Bacteriol., 137, 620-626.
[Calvo 1978] Calvo, P.; Reglero, A.; Cabezas, J.A. Purification and properties of beta-N-acetylhexosaminidase from the mollusc Helicella ericetorum Muller (1978), Biochem. J., 175, 743-750.
[Bouquelet 1978] Bouquelet, S.; Spik, G. Properties of four molecular forms of N-acetyl-beta-D-hexosaminidase isolated from germinating seeds of fenugreek (Trigonella foenum graecum) (1978), Eur. J. Biochem., 84, 551-559.
[Edwards 1975] Edwards, R.G.; Thomas, P.; Westwood, J.H. The purification and properties of a beta-N-acetylhexosaminidase from Trichomonas foetus (1975), Biochem. J., 151, 145-148.
[Li 1970] Li, S.C.; Li, Y.T. Studies on the glycosidases of jack bean meal, III. Crystallisation and properties of beta-N-acetylhexosaminidase (1970), J. Biol. Chem., 245, 5153-5160.
[Perez 1999a] Perez, L.F.; Ribeiro, H.M.; Casal, J.A.; Pinto, R.A.; Sa Miranda, M.C.; Tutor, J.C. Thermodynamic characterization of the mutated isoenzyme A of beta-N-acetylhexosaminidase in GM2-gangliosidosis B1 variant (1999), Clin. Chim. Acta, 285, 45-51.
[Del Pino 1999] Del Pino, F.B.; Brandelli, A.; Termignoni, C.; Gonzales, J.C.; Henriques, J.A.P.; Dewes, H. Purification and characterization of beta-N-acetylhexosaminidase from bovine tick Boophilus microplus (Ixodide) larvae (1999), Comp. Biochem. Physiol. B, 123, 193-200.
[Koga 1991] Koga, K.; Iwamoto, Y.; Sakamoto, H.; Hatano, K.; Sano, M.; Kato, I. Purification and characterization of beta-N-acetylhexosaminidase from Trichoderma harzianum (1991), Agric. Biol. Chem., 55, 2817-2823.
[Garcia-Alonso 1990] Garcia-Alonso, J.; Reglero, A.; Cabezas, J.A. Purification and properties of beta-N-acetylhexosaminidase A from pig brain (1990), Int. J. Biochem., 22, 645-651.
[Chang 1998] Chang, C.T.; Young, F.P.; Chang, M.H.; Sung, H.Y. Purification and properties of beta-N-acetylhexosaminidase from cabbage (1998), Biochem. Mol. Biol. Int., 45, 371-380.
[Hall 1992] Hall, J.C.; Kochins, J.G.; Perez, F.M. Purification and characterization of N-acetyl-beta-D-hexosaminidase in different anatomical regions of the adult rat epididymis (1992), Biochem. Int., 28, 613-620.
[Prence 1996] Prence, E.M.; Zalewski, I.; Natowicz, M.R. Unusual thermolability properties of beta-hexosaminidase: Studies of enzyme from cultured cells and clinical implications (1996), Am. J. Med. Genet., 65, 320-324.
[Perez 1999b] Perez, L.F.; Martinez, M.I.; Ribeiro, H.M.; Pinto, R.A.; Sa Miranda, M.C.; Tutor, J.C. Characterization of the isoenzyme profile of beta-N-acetylhexosaminidase in the urine of newborns (1999), Clin. Chem. Lab. Med., 37, 765-769.
[Geimba 1998] Geimba, M.P.; Riffel, A.; Brandelli, A. Purification and characterization of beta-N-acetylhexosaminidase from the phytopathogenic fungus Bipolaris sorokiniana (1998), J. Appl. Microbiol., 85, 708-714.
[Church 1992] Church, W.B.; Swenson, L.; James, M.N.G. Crystallization of human beta-N-acetylhexosaminidase B (1992), J. Mol. Biol., 227, 577-580.
[Sakai 1994] Sakai, K.; Narihara, M.; Kasama, Y.; Wakayama, M.; Moriguchi, M. Purification and characterization of thermostable beta-N-acetylhexosaminidase of Bacillus stearothermophilus CH-4 isolated from chitin-containing compost (1994), Appl. Environ. Microbiol., 60, 2911-2915.
[Koga 1996] Koga, D.; Hoshika, H.; Matsushita, M.; Tanaka, A.; Ide, A.; Kono, M. Purification and characterization of beta-N-acetylhexosaminidase from the liver of a prawn, Penaeus japonicus (1996), Biosci. Biotechnol. Biochem., 60, 194-199.
[Pocsi 1990a] Pocsi, I.; Kiss, L.; Nanasi, P. Studies on the N-acetyl-beta-D-hexosaminidase B from germinating Lupinus luteus L. seeds: I. Purification and characterization (1990), Biochim. Biophys. Acta, 1039, 110-118.
[Prence 1993] Prence, E.M.; Natowicz, M.R.; Zalewski, I. Unusual thermolability properties of leukocyte beta-hexosaminidase: Implications in screening for carriers of Tay-Sachs disease (1993), Clin. Chem., 39, 1811-1814.
[Mahuran 1990] Mahuran, D.J. Characterization of human placental beta-hexosaminidase I2: Proteolytic processing intermediates of hexosaminidase A (1990), J. Biol. Chem., 265, 6794-6799.
[Koga 1987] Koga, D.; Shimazaki, C.; Yamamoto, K.; Inoue, K.; Kimura, S.; Ide, A. beta-N-Acetyl-D-glucosaminidases from integument of the silkworm, Bombyx mori: Comparative biochemistry with the pupal alimentary canal enzyme (1987), Agric. Biol. Chem., 51, 1679-1681.
[Koga 1986] Koga, D.; Nakashima, M.; Matsukara, T.; Kimura, S.; Ide, A. Purification and properties of beta-N-acetyl-D-glucosaminidase from alimentary canal of the silkworm, Bombyx mori (1986), Agric. Biol. Chem., 50, 2357-2368.
[Kitchen 1985] Kitchen, B.J.; Masters, C.J. Purification and properties of bovine mammary gland N-acetyl-beta-D-glucosaminidase (1985), Biochim. Biophys. Acta, 831, 125-132.
[Bedi 1984] Bedi, G.S.; Shah, R.H.; Bahl, O.P. Studies on Turbatrix aceti beta-N-acetylglucosaminidase. 1.Purification and physicochemical characterization (1984), Arch. Biochem. Biophys., 233, 237-250.
[Ceccarini 1983] Ceccarini, C.; D'Aniello, A.; Cacace, M.G.; Atkinson, P.H. Purification and characterization of a beta-N-acetylglucosaminidase from Octopus vulgaris. Determination of specificity by using 360-MHz 1H-NMR spectroscopy (1983), Eur. J. Biochem., 132, 469-476.
[Jones 1980] Jones, C.S.; Kosman, D.J. Purification, properties, kinetics, and mechanism of beta-N-acetylglucosaminidase from Aspergillus niger (1980), J. Biol. Chem., 255, 11861-11869.
[Khar 1977] Khar, A.; Anand, S.R. Studies on the glycosidases of semen. Purification and properties of beta-N-acetylglucosaminidase from bull sperm (1977), Biochim. Biophys. Acta, 483, 141-151.
[Kimura 1976] Kimura, S. Insect haemolymph exo-beta-N-acetylglucosaminidase from Bombyx mori (1976), Biochim. Biophys. Acta, 446, 399-406.
[Yem 1976] Yem, D.W.; Wu, H.C. Purification and properties of beta-N-acetylglucosaminidase from Escherichia coli (1976), J. Bacteriol., 125, 324-331.
[Phizackerley 1974] Phizackerley, P.J.R.; Bannister, J.V. The characterization of N-acetylglucosaminidases from the limpet Patella vulgata L. (1974), Biochim. Biophys. Acta, 362, 129-135.
[Verpoorte 1974] Verpoorte, J.A. Isolation and characterization of the major beta-N-acetyl-D-glucosaminidase from human plasma (1974), Biochemistry, 13, 793-799.
[Reyes 1973] Reyes, F.; Byrde, R.J. Partial purification and properties of a beta-N-acetylglucosaminidase from the fungus Sclerotina fructigena (1973), Biochem. J., 131, 381-388.
[Verpoorte 1972] Verpoorte, J.A. Purification of two beta-N-acetyl-D-glucosaminidases from beef spleen (1972), J. Biol. Chem., 247, 4787-4793.
[Stirling 1972] Stirling, J.L. Separation and characterization of N-acetyl-beta-glucosaminidases A and P from maternal serum (1972), Biochim. Biophys. Acta, 271, 154-162.
[Moon 2002] Moon, J.K.; Han, B.K.; Jo, D.H. Purification and characterization of a N-acetyl-beta-D-hexosaminidase from broiler serum (2002), Adv. Chitin Sci., 6, 271-272.
[Lisboa De Marco 2004] Lisboa De Marco, J.; Valadares-Inglis, M.C.; Felix, C.R. Purification and characterization of an N-acetylglucosaminidase produced by a Trichoderma harzianum strain which controls Crinipellis perniciosa (2004), Appl. Microbiol. Biotechnol., 64, 70-75.
[Taylor 2002] Taylor, G.; Jabaji-Hare, S.; Charest, P.M.; Khan, W. Purification and characterization of an extracellular exochitinase, beta-N-acetylhexosaminidase, from the fungal mycoparasite Stachybotrys elegans (2002), Can. J. Microbiol., 48, 311-319.
[Ramot 2004] Ramot, O.; Viterbo, A.; Friesem, D.; Oppenheim, A.; Chet, I. Regulation of two homodimer hexosaminidases in the mycoparasitic fungus Trichoderma asperellum by glucosamine (2004), Curr. Genet., 45, 205-213.
[Sanon 2001] Sanon, A.; Lawrence, F.; Bories, C.; Loiseau, P.M. Purification of N-acetyl-beta-D-hexosaminidase from Trichomonas vaginalis (2001), Exp. Parasitol., 97, 169-172.
[Kurakake 2003] Kurakake, M.; Goto, T.; Ashiki, K.; Suenaga, Y.; Komaki, T. Synthesis of new glycosides by transglycosylation of N-acetylhexosaminidase from Serratia marcescens YS-1 (2003), J. Agric. Food Chem., 51, 1701-1705.
[Jin 2002] Jin, Y.L.; Jo, Y.Y.; Kim, K.Y.; Shim, J.H.; Kim, Y.W.; Park, R.D. Purification and characterization of beta-N-acetylhexosaminidase from rice seeds (2002), J. Biochem. Mol. Biol., 35, 313-319.
[Oikawa 2003] Oikawa, A.; Itoh, E.; Ishihara, A.; Iwamura, H. Purification and characterization of beta-N-acetylhexosaminidase from maize seedlings (2003), J. Plant Physiol., 160, 991-999.
[Martinez 2000] Martinez, M.L.; Martelotto, L.; Cabada, M.O. Purification and biological characterization of N-acetyl-beta-D-glucosaminidase from Bufo arenarum spermatozoa (2000), Mol. Reprod. Dev., 57, 194-203.
[Jagadeesh 2002] Jagadeesh, B.H.; Prabha, T.N. beta-Hexosaminidase, an enzyme from ripening bell capsicum (Capsicum annuum var variata) (2002), Phytochemistry, 61, 295-300.
[Tomiya 2006] Tomiya, N.; Narang, S.; Park, J.; Abdul-Rahman, B.; Choi, O.; Singh, S.; Hiratake, J.; Sakata, S.; Betenbaugh, M.J.; Palter, K.B.; Lee, Y.C. Purification, characterization, and cloning of a spodoptera frugiperda SF9 beta-N-acetylhexosaminidase that hydrolyzes terminal N-acetylglucosamine on N-glycan core (2006), J. Biol. Chem., 281, 19545-19560.
[Lemieux 2006] Lemieux, M.J.; Mark, B.L.; Cherney, M.M.; Withers, S.G.; Mahuran, D.J.; James, M.N. Crystallographic Structure of Human beta-Hexosaminidase A: Interpretation of Tay-Sachs Mutations and Loss of G(M2) Ganglioside Hydrolysis (2006), J. Mol. Biol., 359, 913-929.
[Lien 2007] Lien, T.S.; Yu, S.T.; Wu, S.T.; Too, J.R. Induction and purification of a thermophilic chitinase produced by Aeromonas sp. DYU-Too7 using glucosamine (2007), Biotechnol. Bioprocess Eng., 12, 610-617.
[Ettrich 2007] Ettrich, R.; Kopecky, V.; Hofbauerova, K.; Baumruk, V.; Novak, P.; Pompach, P.; Man, P.; Plihal, O.; Kuty, M.; Kulik, N.; Sklenar, J.; Ryslava, H.; Kren, V.; Bezouska, K. Structure of the dimeric N-glycosylated form of fungal beta-N-acetylhexosaminidase revealed by computer modeling, vibrational spectroscopy, and biochemical studies (2007), BMC Struct. Biol., 7, 32.
[Manuel 2007] Manuel, S.G.; Ragunath, C.; Sait, H.B.; Izano, E.A.; Kaplan, J.B.; Ramasubbu, N. Role of active-site residues of dispersin B, a biofilm-releasing beta-hexosaminidase from a periodontal pathogen, in substrate hydrolysis (2007), FEBS J., 274, 5987-5999.
[Jagadeesh 2006] Jagadeesh, B.H.; Prabha, T.N.; Srinivasan, K. Multiple forms of beta-hexosaminidase in ripening tomato (Lycopersicum esculentum L.) (2006), Indian J. Plant Physiol., 11, 13-19.
[Rattanakit 2007] Rattanakit, N.; Yano, S.; Plikomol, A.; Wakayama, M.; Tachiki, T. Purification of Aspergillus sp. S1-13 chitinases and their role in saccharification of chitin in mash of solid-state culture with shellfish waste (2007), J. Biosci. Bioeng., 103, 535-541.
[Strasser 2007] Strasser, R.; Bondili, J.S.; Schoberer, J.; Svoboda, B.; Liebminger, E.; Gloessl, J.; Altmann, F.; Steinkellner, H.; Mach, L. Enzymatic properties and subcellular localization of Arabidopsis beta-N-acetylhexosaminidases (2007), Plant Physiol., 145, 5-16.
[Souza 2008] Souza, D.S.; Grossi-de-Sa, M.F.; Silva, L.P.; Franco, O.L.; Gomes-Junior, J.E.; Oliveira, G.R.; Rocha, T.L.; Magalhaes, C.P.; Marra, B.M.; Grossi-de-Sa, M.; Romano, E.; de Sa, C.M.; Kombrink, E.; Jimenez, A.V.; Abreu, L.R. Identification of a novel beta-N-acetylhexosaminidase (Pcb-NAHA1) from marine Zoanthid Palythoa caribaeorum (Cnidaria, Anthozoa, Zoanthidea) (2008), Protein Expr. Purif., 58, 61-69.
[Lan 2008] Lan, X.; Zhang, X.; Kodaira, R.; Zhou, Z.; Shimosaka, M. Gene cloning, expression, and characterization of a second beta-N-acetylglucosaminidase from the chitinolytic bacterium Aeromonas hydrophila strain SUWA-9 (2008), Biosci. Biotechnol. Biochem., 72, 492-498.
[Yang 2008] Yang, Q.; Liu, T.; Liu, F.; Qu, M.; Qian, X. A novel beta-N-acetyl-D-hexosaminidase from the insect Ostrinia furnacalis (Guenee) (2008), FEBS J., 275, 5690-5702.
[Gao 2001] Gao, Y.; Wells, L.; Comer, F.I.; Parker, G.J.; Hart, G.W. Dynamic O-glycosylation of nuclear and cytosolic proteins: cloning and characterization of a neutral, cytosolic beta-N-acetylglucosaminidase from human brain (2001), J. Biol. Chem., 276, 9838-9845.
[Kokuho 2010] Kokuho, T.; Yasukochi, Y.; Watanabe, S.; Inumaru, S. Molecular cloning and expression profile analysis of a novel beta-D-N-acetylhexosaminidase of domestic silkworm (Bombyx mori) (2010), Genes Cells, 15, 525-536.
[Ficko-Blean 2009] Ficko-Blean, E.; Gregg, K.J.; Adams, J.J.; Hehemann, J.H.; Czjzek, M.; Smith, S.P.; Boraston, A.B. Portrait of an enzyme, a complete structural analysis of a multimodular beta-N-acetylglucosaminidase from Clostridium perfringens (2009), J. Biol. Chem., 284, 9876-9884.
[Choi 2009] Choi, K.H.; Seo, J.Y.; Park, K.M.; Park, C.S.; Cha, J. Characterization of glycosyl hydrolase family 3 beta-N-acetylglucosaminidases from Thermotoga maritima and Thermotoga neapolitana (2009), J. Biosci. Bioeng., 108, 455-459.
[Lunetta 2010] Lunetta, J.M.; Johnson, S.M.; Pappagianis, D. Molecular cloning, characterization and expression analysis of two beta-N-acetylhexosaminidase homologs of Coccidioides posadasii (2010), Med. Mycol., 48, 744-756.
[Gomes Junior 2010] Gomes Junior, J.E.; Souza, D.S.; Nascimento, R.M.; Lima, A.L.; Melo, J.A.; Rocha, T.L.; Miller, R.N.; Franco, O.L.; Grossi-de-Sa, M.F.; Abreu, L.R. Purification and characterization of a liver-derived beta-N-acetylhexosaminidase from marine mammal Sotalia fluviatilis (2010), Protein J., 29, 188-194.
[Vanek 2011] Vanek, O.; Brynda, J.; Hofbauerova, K.; Kukacka, Z.; Pachl, P.; Bezouska, K.; Rezacova, P. Crystallization and diffraction analysis of beta-N-acetylhexosaminidase from Aspergillus oryzae (2011), Acta Crystallogr. Sect. F, 67, 498-503.
[Ryslava 2011] Ryslava, H.; Kalendova, A.; Doubnerova, V.; Skocdopol, P.; Kumar, V.; Kukacka, Z.; Pompach, P.; Vanek, O.; Slamova, K.; Bojarova, P.; Kulik, N.; Ettrich, R.; Kren, V.; Bezouska, K. Enzymatic characterization and molecular modeling of an evolutionarily interesting fungal beta-N-acetylhexosaminidase (2011), FEBS J., 278, 2469-2484.
[Liu 2011] Liu, T.; Zhang, H.; Liu, F.; Wu, Q.; Shen, X.; Yang, Q. Structural determinants of an insect beta-N-Acetyl-D-hexosaminidase specialized as a chitinolytic enzyme (2011), J. Biol. Chem., 286, 4049-4058.
[Jiang 2011] Jiang, Y.L.; Yu, W.L.; Zhang, J.W.; Frolet, C.; Di Guilmi, A.M.; Zhou, C.Z.; Vernet, T.; Chen, Y. Structural basis for the substrate specificity of a novel {beta}-N-acetyl-hexosaminidase StrH from Streptococcus pneumoniae R6 (2011), J. Biol. Chem., 286, 43004-43012.
[Ghosh 2011] Ghosh, S.; Meli, V.S.; Kumar, A.; Thakur, A.; Chakraborty, N.; Chakraborty, S.; Datta, A. The N-glycan processing enzymes alpha-mannosidase and beta-D-N-acetylhexosaminidase are involved in ripening-associated softening in the non-climacteric fruits of capsicum (2011), J. Exp. Bot., 62, 571-582.
[Ferrara 2014] Ferrara, M.C.; Cobucci-Ponzano, B.; Carpentieri, A.; Henrissat, B.; Rossi, M.; Amoresano, A.; Moracci, M. The identification and molecular characterization of the first archaeal bifunctional exo-beta-glucosidase/N-acetyl-beta-glucosaminidase demonstrate that family GH116 is made of three functionally distinct subfamilies (2014), Biochim. Biophys. Acta, 1840, 367-377.
[Bojarova 2019] Bojarova, P.; Kulik, N.; Slamova, K.; Hubalek, M.; Kotik, M.; Cvacka, J.; Pelantova, H.; Kren, V. Selective beta-N-acetylhexosaminidase from Aspergillus versicolor-a tool for producing bioactive carbohydrates (2019), Appl. Microbiol. Biotechnol., 103, 1737-1753 .
[Jiang 2019] Jiang, S.; Jiang, H.; Zhou, Y.; Jiang, S.; Zhang, G. High-level expression of beta-N-acetylglucosaminidase BsNagZ in Pichia pastoris to obtain GlcNAc (2019), Bioprocess Biosyst. Eng., 42, 611-619 .
[Wang 2018] Wang, M.; Zhang, X.Y.; Guo, R.R.; Cai, Z.P.; Hu, X.C.; Chen, H.; Wei, S.; Voglmeir, J.; Liu, L. Cloning, purification and biochemical characterization of two beta-N-acetylhexosaminidases from the mucin-degrading gut bacterium Akkermansia muciniphila (2018), Carbohydr. Res., 457, 1-7 .
[Jamek 2018] Jamek, S.B.; Muschiol, J.; Holck, J.; Zeuner, B.; Busk, P.K.; Mikkelsen, J.D.; Meyer, A.S. Loop protein engineering for improved transglycosylation activity of a beta-N-acetylhexosaminidase (2018), ChemBioChem, 19, 1858-1865 .
[Sun 2018] Sun, Y.; Zhang, J.; Xiang, J. Molecular characterization and function of beta-N-acetylglucosaminidase from ridgetail white prawn Exopalaemon carinicauda (2018), Gene, 648, 12-20 .
[Wang 2019] Wang, M.; Zheng, F.; Wang, T.; Lyu, Y.M.; Alteen, M.G.; Cai, Z.P.; Cui, Z.L.; Liu, L.; Voglmeir, J. Characterization of Stackebrandtia nassauensis GH 20 beta-hexosaminidase, a versatile biocatalyst for chitobiose degradation (2019), Int. J. Mol. Sci., 20, 1243 .
[Zhang 2017] Zhang, Y.; Ji, J.; Zhao, X.; Jin, R.; Li, J.; Wan, H. Expression, purification and enzymatic properties of a beta-N-acetylhexosaminidase from brown planthopper, Nilaparvata lugens (2017), J. Asia Pac. Entomol., 20, 1340-1343 .
[Lv 2019] Lv, C.; Gu, T.; Xu, K.; Gu, J.; Li, L.; Liu, X.; Zhang, A.; Gao, S.; Li, W.; Zhao, G. Biochemical characterization of a beta-N-acetylhexosaminidase from Streptomyces alfalfae and its application in the production of N-acetyl-D-glucosamine (2019), J. Biosci. Bioeng., 128, 135-141 .
[Kurakake 2018] Kurakake, M.; Amai, Y.; Konishi, M.; Ikehira, K. Characteristics of an beta-N-acetylhexosaminidase from Bacillus sp. CH11, including its transglycosylation activity (2018), J. Food Sci., 83, 1208-1214 .
[Tropak 2015] Tropak, M.B.; Zhang, J.; Yonekawa, S.; Rigat, B.A.; Aulakh, V.S.; Smith, M.R.; Hwang, H.J.; Ciufolini, M.A.; Mahuran, D.J. Pyrimethamine derivatives insight into binding mechanism and improved enhancement of mutant beta-N-acetylhexosaminidase activity (2015), J. Med. Chem., 58, 4483-4493 .
[Wang 2023] Wang, Y.H.; Liu, W.; Cheng, J.; Li, R.J.; Wen, J.; Mysore, K.S.; Xie, Z.P.; Reinhardt, D.; Staehelin, C. An extracellular beta-N-acetylhexosaminidase of Medicago truncatula hydrolyzes chitooligosaccharides and is involved in arbuscular mycorrhizal symbiosis but not required for nodulation (2023), New Phytol., 239, 1954-1973.